Organism: Caenorhabditis elegans
Source: miRTarBase
Content: experimentally tested microRNA to target interactions; genes are those of the organism named

Repressed targets with strong evidence (1):
- lin-41 (Protein lin-41): Luciferase reporter assay, Ribonuclease protection assay, Other (site uuauacaaccguucuacacuca, uuauacaaccauucugccuc); PMID 17535905

microRNA: hsa-let-7a-5p
